(-)-perillyl aldehyde (cpd34115) in ModelSEED biochemistry

formula C10H14O, charge 0, mass 150.22; SMILES C=C(C)[C@@H]1CC=C(C=O)CC1; InChIKey RUMOYJJNUMEFDD-SNVBAGLBSA-N

Synonyms: (4S)-perillyl aldehyde; (4S)-4-Isopropenyl-1-cyclohexen-1-carbaldehyde; (S)-(-)-perillaldehyde; (S)-p-mentha-1,8-dien-7-al

MetaCyc CPD-20030

Formed in:
- O2 + Perillyl alcohol + Reduced flavin <=> 2 H2O + H+ + Flavin + (-)-perillyl aldehyde (rxn47521)
- NAD + Perillyl alcohol <=> NADH + H+ + (-)-perillyl aldehyde (rxn60264)